Relations of Homo sapiens PDE3A in PhosphoSitePlus, through Pathway Commons

PDE3A has its phosphorylation controlled by PRKACA [PMID 16153182, 16964243, 18088087, 18212344, 18669648, 19261611 and 19 more]; PRKCA [PMID 16153182, 16964243, 18088087, 18212344, 18669648, 19261611 and 21 more].